Relationship of P.gingivalis Infection and AtherosclerosisAs the bacterial load of P.gingivalis in the oral cavity increases periodontal disease becomes more severe
Periodontal Innate Immune Mechanisms Relevant to Atherosclerosis and Obesity. Sami A. Zelkha, et al. Periodontol 2000. ;54(1):207-221. PMC2928057, Fig. 2

Relationship of P.gingivalis Infection and AtherosclerosisAs the bacterial load of P.gingivalis in the oral cavity increases periodontal disease becomes more severe. However, damage is not just limited to the oral cavity since local vasculature enables an entry point for bacteria, bacterial by-products, or inflammatory mediators (e.g cytokines interleukin-1 or tumor necrosis factor-α). Bacteremias, common in periodontal disease due to dental work e.g. cleaning, flossing or surgery, effect both endothelium and macrophages by inducing homotolarance along the Toll-like receptor (TLR) pathway. However, since P.gingivalis is an invasive bacterium, mediated by its fimbriae (Fim) protein, it has the ability to activate the cytosolic nucleotide oligomerization domains (NODs) through recognition of muramyl dipeptide (MDP), a fragment of peptidoglycan (PGN). In addition, various bacterial by-products, e.g. Lipopolysaccharide (LPS), can also activate both the endothelium and macrophages. Further, from the oral cavity a state of local inflammation exists and immune cells are constantly releasing inflammatory mediators into the circulation, these mediators, interleukin-1 or tumor necrosis factor-α, can activate both the endothelium and macrophages. Finally, activated endothelium and macrophages have been shown to exacerbate Atherosclerosis when coupled with a high fat diet (HFD).
